Presynaptic proteins that were altered in AD
The Proteome of the Dentate Terminal Zone of the Perforant Path Indicates Presynaptic Impairment in Alzheimer Disease. Hazal Haytural, et al. Mol Cell Proteomics. 2020 Jan;19(1):128-141. PMC6944231, F5

Schematic overview of presynaptic proteins that were altered in AD. The “synaptic vesicle pathway” (hsa04721) was modified from KEGG (), and the proteins with altered expression in AD in our MS dataset were highlighted in different shades of green according to their ratio. The proteins with dashed line were added to the original pathway.

Candidate Homo sapiens genes, from OCR of the figure and alias matching: PCLO, CLTC, UNC13C, VAMP2, NSF, NAPA, FYN
Candidate Mus musculus genes, from OCR of the figure and alias matching: Pclo, Cltc, Unc13c, Vamp2, Nsf, Napa, Fyn, Dnm3, Dnm2
